MNXR99098: Fatty acyl ACP mitochondrial transport

Reaction: palmitoyl-[acyl-carrier protein] [side 1] = palmitoyl-[acyl-carrier protein] [side 2]
Mass and charge balanced. Transport between compartments.
Compounds:
- palmitoyl-[acyl-carrier protein] (MNXM728536; chebi:5697), C16H31OS*, charge 0, SMILES [*]SC(=O)CCCCCCCCCCCCCCC

The same reaction in each source database:
- BiGG FA160ACPtm (Fatty acyl ACP mitochondrial transport): Palmitoyl-ACP (n-C16:0ACP) [cytosol] = Palmitoyl-ACP (n-C16:0ACP) [mitochondrion]
- ModelSEED rxn13157 (Acyl-[acyl-carrier-protein] transporter, mitochondrial; Acyl-[acyl-carrier-protein] transporter; UAcyl_8_1): hexadecanoyl-acp [inside] = hexadecanoyl-acp [outside]
- ModelSEED rxn32377 (Acyl-[acyl-carrier-protein] transporter; TR_met289_c_p): hexadecanoyl-acp [inside] = hexadecanoyl-acp [outside]
